Reaction: (R)-NADPHX = NADPH + H2O
Not balanced or not checked.
Compounds:
- (R)-NADPHX (MNXM1093419; biggM:nadphx__R)
- NADPH (MNXM738702; chebi:57783), C21H26N7O17P3, charge -4, SMILES NC(=O)C1=CN([C@@H]2O[C@H](COP(=O)([O-])OP(=O)([O-])OC[C@H]3O[C@@H](N4C=NC5=C4N=CN=C5N)[C@H](OP(=O)([O-])[O-])[C@@H]3O)[C@@H](O)[C@H]2O)C=CC1
- H2O (WATER; mnx:WATER), H2O, charge 0, SMILES [H]O[H]

The same reaction in each source database:
- BiGG: (R)-NADPHX = H2O H2O + Nicotinamide adenine dinucleotide phosphate - reduced

Names: NADPH hydratase

Source identifiers: BiGG NADPHHR
MetaNetX MNXR159749
